# The Tentonin or TMEM150 (TMEM150) Family (TC 1.A.154)

Transporter Classification Database family. Class 1: Channels/Pores; subclass 1.A: α-Type Channels.

The Tentonin or TMEM150 (TMEM150) Family Tentonin proteins (TMEM150) were orignally shown to be regulators of Piezo1 and Piezo2, and were therefore listed as members of TC family 8.A.113 but subsequently were shown to be ion channels themselves. While this last conclusion was initially questioned, it now seems to have been confirmed in several labs. Consequently these proteins may both regulate Piezo channels and be ion channels (Kang and Lee 2024). Only the best characteriized such channel is included here, so 1.A.154.1.1 and 8.A.113.1.1 are the same protein listed twice in TCDB.